MNXR191515: Fenton reaction

Reaction: hydroxyl + Fe(3+) + H2O = Fe(2+) + H(+) + H2O2
Mass and charge balanced.
Compounds:
- hydroxyl (MNXM1108315; chebi:29191), HO, charge 0, SMILES [H][O]
- Fe(3+) (MNXM1370984; chebi:29034), Fe, charge 3, SMILES [Fe+3]
- H2O (WATER; mnx:WATER), H2O, charge 0, SMILES [H]O[H]
- Fe(2+) (MNXM1370983; chebi:29033), Fe, charge 2, SMILES [Fe+2]
- H(+) (MNXM1; mnx:PROTON), H, charge 1, SMILES [H+]
- H2O2 (MNXM732620; chebi:16240), H2O2, charge 0, SMILES [H]OO[H]

The same reaction in each source database:
- MetaCyc RXN-12540 (Fenton reaction): hydrogen peroxide + Fe2+ => hydroxyl radical + OH- + Fe3+
